MNXR196416: 2,5-diamino-6-(5-phospho-D-ribosylamino)pyrimidin-4(3H)-one isomerase/dehydratase

Reaction: 2,5-diamino-6-hydroxy-4-(5-phosphoribosylamino)-pyrimidine (MNXM1103734) = Dihydroneopterin phosphate (MNXM1364434) + H2O (WATER)
Mass and charge balanced.
Compounds:
- 2,5-diamino-6-hydroxy-4-(5-phosphoribosylamino)-pyrimidine (MNXM1103734; chebi:58614), C9H14N5O8P, charge -2, SMILES NC1=NC(O)=C(N)C(N[C@@H]2O[C@H](COP(=O)([O-])[O-])[C@@H](O)[C@H]2O)=N1
- Dihydroneopterin phosphate (MNXM1364434; seedM:cpd03521), C9H12N5O7P, charge -2, SMILES NC1=NC(=O)C2=C(NCC(C(=O)[C@H](O)COP(=O)([O-])[O-])N2)N1
- H2O (WATER; mnx:WATER), H2O, charge 0, SMILES [H]O[H]
EC numbers: 4.2.1.160 (2,5-diamino-6-(5-phospho-D-ribosylamino)pyrimidin-4(3H)-one isomerase/dehydratase)

The same reaction in each source database:
- ModelSEED rxn47790: 2,5-Diamino-6-(5'-phosphoribosylamino)-4-pyrimidineone = H2O + Dihydroneopterin phosphate
